Organism: Mus musculus

Receptors in cell-cell communication lists:
Cd4 (T-cell surface glycoprotein CD4): listed by Baccin 2020, ConnectomeDB2025, LIANA mouse consensus, OmniPath ligrecextra, Skelly 2018; inferred from the human pair; secreted ligand; curators' verdict: not expressed; PMID 10820003, 16189514
Aqp5 (Aquaporin-5): listed by ConnectomeDB2025, LIANA mouse consensus; PMID 18696337
Nptn (Neuroplastin): listed by OmniPath ligrecextra, Skelly 2018; PMID 32196115

Ligand: Pip
Protein name: Prolactin-inducible protein homolog